# ARPIN
Organism: Homo sapiens
Identifier: Q7Z6K5
Protein name: Arpin

Regulation collected from pathway and interaction resources:
Binding partners, no direction known: TNKS2 [DIP, HINT, IntAct; PMID 26774128]

Intercellular roles and location: intracellular